Target: TOM1L1
Organism: Homo sapiens
Identifier: O75674
Protein name: TOM1-like protein 1

Regulation collected from pathway and interaction resources:
ATM (Serine-protein kinase ATM) acts on TOM1L1 [SPIKE; PMID 17525332]
FYN (Tyrosine-protein kinase Fyn) activates TOM1L1 [BioGRID, HPRD, PhosphoPoint, PhosphoSite, SIGNOR, iPTMnet; PMID 11711534]
E2F4 (Transcription factor E2F4) regulates transcription of TOM1L1 [HTRIdb; PMID 17531812]
Phosphorylation at Tyr460 by FYN [HPRD, KEA, PhosphoSite, SIGNOR; PMID 11711534]
Binding partners, no direction known: CCDC47 [HPRD, SPIKE; PMID 16169070, 17145710]; CELF1 [HPRD, SPIKE; PMID 16169070]; COPS7A [HPRD, SPIKE; PMID 16169070]; CWF19L1 [HPRD, SPIKE; PMID 16169070]; GLUD2 [HPRD, SPIKE; PMID 16169070]; GRB2 [HINT, HPRD; PMID 11711534, 19798056, 12345679]; GSN [HPRD, SPIKE; PMID 16169070]; HGS [DOMINO, HPRD, SPIKE; PMID 15611048]; HNRNPH1 [HPRD, SPIKE; PMID 16169070]; NDC80 [HPRD, SPIKE; PMID 16169070]; NOMO1 [HPRD, SPIKE; PMID 16169070, 16713569]; PDPN [HPRD, SPIKE; PMID 16169070]; PELP1 [HPRD, SPIKE; PMID 16169070]; PHYH [HPRD, SPIKE; PMID 16169070]; PWP2 [HPRD, SPIKE; PMID 16169070]; RAB18 [HPRD, SPIKE; PMID 16169070]; TASOR [HPRD, SPIKE; PMID 16169070, 17145710]; TOLLIP [HINT, HPRD, HuRI, InnateDB, IntAct, Lit-BM-17, SPIKE; PMID 15047686, 21903422, 33961781, 35271311, 20936779, 21988832, 16412388, 26899482]; TSG101 [DOMINO, HINT, HPRD, LMPID, SPIKE; PMID 15611048, 37219487, 18367816]; UBXN4 [HPRD, SPIKE; PMID 16169070]

Intercellular roles and location: intracellular, transmembrane
NetPath pathways: Epidermal growth factor receptor (EGFR)